Pathway figure: Role of Caveolin-1 in Diabetes and Its Complications
Paper: Role of Caveolin-1 in Diabetes and Its Complications. Dania Haddad, et al. Oxid Med Cell Longev. 2020;2020:9761539. PMC7007939, F2
Text mining of the figure suggests these Homo sapiens genes: PIK3CA, PIK3CG, PIK3R3, PIK3R4, PIK3CB, PIK3CD, PIK3R5, PIK3R6, AKT2, AKT3, AKT1, SLC2A4, CAV1

Caption: During normal insulin sensitivity, IR binds and activates CAV1 and then undergoes a series of autophosphorylations and activates the IRS/PI3K/AKT signaling pathway, which eventually leads to GLUT4 translocation in CAV1-mediated vesicles to the surface. During insulin resistance, while CAV1 and IR expression is increased, IR dissociates from CAV1 and moves into GM3-rich lipid rafts leading to impaired insulin signaling and decreased GLUT4 translocation to the membrane and causing a reduction in glucose uptake by the cell. Abbreviations: IR—insulin receptor; AKT—RAC-alpha serine threonine protein kinase; PI3K—phosphatidylinositol-3-kinase; IRS1—insulin receptor substrate 1; GLUT4—glucose transporter 4.
